Automatic matches of the figure's words to Homo sapiens gene names (unchecked): ITGB1, AK4, KRT19, PDIA3, CALR, MAPK13, VIM, PSMA3, HDAC1, NR3C1, PLAT, EEF1D, HSPA9, CS, KRT8, ANXA2, HLA-B, SIRT7, RIPK2, CFTR, CASP3, SP1, TUBB, CUL4B, KRT18, SSBP1, RBM3, LMNA, DSP, KRT5, DES
Automatic matches of the figure's words to Mus musculus gene names (unchecked): Itgb1, Ak4, Krt19, Pdia3, Calr, Mapk13, Vim, Psma3, Hdac1, Nr3c1, Plat, Eef1d, Hspa9, Cs, Krt8, Anxa2, Sirt7, Ripk2, Cftr, Casp3, Sp1, Cul4b, Krt18, Ssbp1, Rbm3, Lmna, Dsp, Krt5, Des

Caption: Calreticulin-mediated LMP1 signaling network that promotes EMT in NP69 cells.
Paper: LMP1 Up-regulates Calreticulin to Induce Epithelial-mesenchymal Transition via TGF-β/Smad3/NRP1 Pathway in Nasopharyngeal Carcinoma Cells. Dongmei Ye, et al. J Cancer. 2020;11(5):1257-1269. PMC6959064, F2
Pathway figure: Calreticulin-mediated LMP1 signaling network that promotes EMT in NP69 cells
